Relations of Homo sapiens PAK2 in INOH, through Pathway Commons
These relations were computed from reaction records, so a cited paper may support only one of the underlying steps. Where INOH names a whole class, such as kinases, every member is listed, tested or not.

PAK2 changes the state of AKT1 [PMID 13678960, 15996891, 16303314]; AKT2 [PMID 13678960, 15996891, 16303314]; AKT3 [PMID 13678960, 15996891, 16303314].
PAK2 controls phosphorylation of AKT1 [PMID 15996891, 16303314]; AKT2 [PMID 15996891, 16303314]; AKT3 [PMID 15996891, 16303314].